OR4P4 (olfactory receptor, family 4, subfamily P, member 4)
Signalling relations curated in SPIKE. Organism: Homo sapiens.

- Member of: Olfactory receptors-F4 (family)